MNXR181085: alcohol dehydrogenase [NAD(P)+]

Reaction: NADH + hexanal = (3Z)-hex-3-en-1-ol + NAD(+)
Not balanced or not checked.
Compounds:
- NADH (MNXM10; chebi:57945), C21H27N7O14P2, charge -2, SMILES NC(=O)C1=CN([C@@H]2O[C@H](COP(=O)([O-])OP(=O)([O-])OC[C@H]3O[C@@H](N4C=NC5=C4N=CN=C5N)[C@H](O)[C@@H]3O)[C@@H](O)[C@H]2O)C=CC1
- hexanal (MNXM8718; chebi:88528), C6H12O, charge 0, SMILES CCCCCC=O
- (3Z)-hex-3-en-1-ol (MNXM1108072; chebi:28857), C6H12O, charge 0, SMILES CC/C=C\CCO
- NAD(+) (MNXM8; chebi:57540), C21H26N7O14P2, charge -1, SMILES NC(=O)C1=CC=C[N+]([C@@H]2O[C@H](COP(=O)([O-])OP(=O)([O-])OC[C@H]3O[C@@H](N4C=NC5=C4N=CN=C5N)[C@H](O)[C@@H]3O)[C@@H](O)[C@H]2O)=C1
EC numbers: 1.1.1.71 (alcohol dehydrogenase [NAD(P)(+)])

The same reaction in each source database:
- ModelSEED rxn35749 (alcohol dehydrogenase [NAD(P)+]; ALCOHOL-DEHYDROGENASE-NADP+-RXN.c.metaexp.CIS-3-HEXENOL_HEXANAL_NAD_NADH; alcohol dehydrogenase [NAD(P)]; alcohol:NAD(P)+ oxidoreductase; aldehyde reductase (NADPH/NADH); retinal reductase): NAD + H+ + 3-Hexenol = NADH + hexanal
